Organism: Homo sapiens
Source: miRTarBase
Content: experimentally tested microRNA to target interactions; genes are those of the organism named

Weak evidence from HITS-CLIP, PMID 19536157 (8):
- ADAP2 (ArfGAP with dual PH domains 2)
- AKR7A2 (aldo-keto reductase family 7 member A2)
- CIAO1 (cytosolic iron-sulfur assembly component 1)
- ERMAP (erythroblast membrane associated protein (Scianna blood group))
- IL7R (interleukin 7 receptor)
- RNPEPL1 (arginyl aminopeptidase like 1)
- SLC22A12 (solute carrier family 22 member 12)
- SPRED3 (sprouty related EVH1 domain containing 3)

Weak evidence from HITS-CLIP, PMID 21572407 (8):
- ESYT2 (extended synaptotagmin 2)
- DNAJC18 (DnaJ heat shock protein family (Hsp40) member C18)
- TUBD1 (tubulin delta 1)
- KHDC4 (KH domain containing 4, pre-mRNA splicing factor)
- C1RL (complement C1r subcomponent like)
- GMPS (guanosine monophosphate synthase)
- FPGS (folylpolyglutamate synthase)
- TIPE1 (TNF alpha induced protein 8 like 1)

Weak evidence from HITS-CLIP, PMID 23313552 (6):
ATP1B3 CYBRD1 DNAL1 FEM1A IGSF9B SLC35F5

Weak evidence from HITS-CLIP, PMID 23824327 (58):
ALDH5A1, ARHGAP26, CAPZA2, CAV2, CCS, CD99, CEACAM5, CEP43, CFAP298, COMMD2, CPE, CSRP1, DCTN5, DPY19L4, DUXA, FBXO48, GTF2H2, GTF2H2C, HINFP, ICA1L, INTU, KCNK3, KREMEN1, LAT2, LRRC58,
MACC1, MASTL, MRPL17, MRPS16, MRTO4, MTO1, PHAX, PLPP3, RAB11FIP4, RDH13, RESF1, RNF14, RRP7A, SAR1A, SF3B1, SGCD, SIRAL2, SLC25A33, SLC33A1, STAT3, TIAL1, TMEM106B, TONSL, TRPC4AP, TTC38,
VEZT, WASF3, WNT2B, ZMYM4, ZNF417, ZNF454, ZNF551, ZNF573

Weak evidence from HITS-CLIP, PMID 24906430 (9):
DARS2, STPG1, SON, MCTS1, SLC60A2, ZKSCAN1, RNF149, RRP36, SYK

Weak evidence from HITS-CLIP, PMID 27418678 (5):
- ADGRF2P (adhesion G protein-coupled receptor F2, pseudogene)
- SLC1A5 (solute carrier family 1 member 5)
- DGKE (diacylglycerol kinase epsilon)
- APBA1 (amyloid beta precursor protein binding family A member 1)
- TNFSF10 (TNF superfamily member 10)

Weak evidence from PAR-CLIP, PMID 20371350 (3):
SET, KDM6B, PRR14L

Weak evidence from PAR-CLIP, PMID 21572407 (1):
- HNRNPC (heterogeneous nuclear ribonucleoprotein C)

Weak evidence from PAR-CLIP, PMID 22012620 (3):
ANGEL2, OIP5, ZNF563

Weak evidence from PAR-CLIP, PMID 22100165 (1):
- TMEM117 (transmembrane protein 117)

Weak evidence from PAR-CLIP, PMID 23446348 (2):
- HMGA2 (high mobility group AT-hook 2)
- TPM3 (tropomyosin 3)

Weak evidence from PAR-CLIP, PMID 23592263 (10):
TDRKH, UBE2Q1, TNPO2, S1PR3, SLC7A5, PCSK2, CCDC117, CHAC1, HOXB8, RAI1

Weak evidence from PAR-CLIP, PMID 24398324 (1):
- CASP16P (caspase 16, pseudogene)

Weak evidence from PAR-CLIP, PMID 26701625 (12):
HOXA7, FBRS, CAPNS1, NIBAN2, ZC3H7B, ZFAND3, SFN, SEMA6B, BCL2L2-PABPN1, GTPBP2, NUCB1, PABPN1

Weak evidence from PAR-CLIP, PMID 27292025 (11):
C3 CBARP CENPM FKTN MED29 NOP53 PROSER2 SLC43A2 TIGD2 TLR10 TOR4A

microRNA: hsa-miR-8052
